Organism: Homo sapiens

Ligands in cell-cell communication lists:
Glutathione: listed by MEBOCOST; metabolite transporter; PMID 39442522
Probenecid: listed by MetaLinksDB; metabolite inhibition; score 984

Receptor: SLC22A8
Protein name: Organic anion transporter 3